bisphenol A
Drosophila melanogaster, Comparative Toxicogenomics Database, MeSH C006780

Bisphenol A results in decreased expression of mRNA:
- 18SrRNA-Psi:CR41602, 28SrRNA-Psi:CR40596, 28SrRNA-Psi:CR41609, 28SrRNA-Psi:CR45848, 28SrRNA-Psi:CR45851, 28SrRNA-Psi:CR45855, 28SrRNA-Psi:CR45859, 28SrRNA-Psi:CR45860, 5-HT7, 7SLRNA:CR42652, aay, abd-A, Acf, Adar, ADD1, Adss, AGBE, alpha-Man-Ia, alt, AP-1-2beta, apolpp, Apoltp, aqz, Arc1, aru, AsnS, asRNA:CR45126, asRNA:CR45137, asRNA:CR45185, asRNA:CR45210, asRNA:CR45620, mt:ATPase6, ATPsynbetaL, ATPsynCF6L, AttC, Atx2, Baldspot, blw, bnb, br, brat, BtbVII, bun, Bx, cact, Caf1-180, capu, CASK, cass, Ccdc85, cDIP, cer, chb, chic, CHKov1, chrb, ck, CkIalpha, CkIIbeta, clu, cnc, Cnx14D, mt:CoI, mt:CoII, mt:CoIII, Cpr11A, Cpr64Ad, Cpr78E, Crag, CrebA, CRIF, CtBP, cv-d, Cwc25, CycG, Cyp1, Cyp6a23, mt:Cyt-b, dachs, dally, dco, Dcp-1, DCP2, deltaTry, Dhc16F, DIP-alpha, disco-r, djl, Dlc90F, dlg1, Dok, dom, dome, Dp, dpr14, DptA, Drat, dsh, eater, edl, egh, eIF2beta, eIF3f1, eIF4EHP, eIF4G2, eIF4H1, Eig71Ee, Eip78C, Elovl7, emc, ena, epsilonTry, E(spl)mgamma-HLH, ewg, Exn, eyg, faf, FarO, FASN1, FASN3, Fhos, Fim, Fip1, fj, Fkbp12, fliI, fru, fs(1)h, Fur1, fz4, Galphai, Galphao, gammaTry, Gbp3, gce, GILT3, glu, Gmap, Gnmt, gom, GstE12, Haspin, hbs, Hdc, heix, HERC2, Hex-A, Hex-C, HIP, His3.3B (PMID 35041872)
- Hnf4, Hr4, IA-2, Ilp6, ImpL2, Ino80, inv, Inx3, Iris, Irp-1B, IRSp53, Jarid2, jigr1, jing, Jon65Aiii, Jon65Aiv, Jon99Cii, Kank, Karl, kdn, kek1, kek5, Khc, kis, klg, kmr, kni, knk, KrT95D, LanA, Larp4B, Lcp65Af, Lcp65Ag1, Ldsdh1, Lim1, Lim3, Listericin, Lk6, lncRNA:CR32835, lncRNA:CR34335, lncRNA:CR40469, lncRNA:CR43196, lncRNA:CR43314, lncRNA:CR43650, lncRNA:CR43857, lncRNA:CR43939, lncRNA:CR44042, lncRNA:CR44510, lncRNA:CR44779, lncRNA:CR44817, lncRNA:CR45156, lncRNA:CR45480, lncRNA:CR45919, lncRNA:CR45971, lncRNA:CR45979, lncRNA:CR45994, lncRNA:iab4, lncRNA:noe, lola, lost, LPCAT, mt:lrRNA, Lsm12a, Lsp1gamma, Ltn1, mahe, mamo, Map205, mbt, Mdr50, MFS14, mgl, Mgstl, Mi-2, milt, Mkp3, mle, Mo25, Mob2, mrj, Mrtf, msi, msk, Msp300, mtd, mtgo, Mtp, myo, MYPT-75D, N, ncm, mt:ND1, mt:ND3, mt:ND4, ND-MWFE, Nepl11, Nepl19, NimB3, Nlg2, Nlg4, noc, nonA, nop5, Nop56, Not1, Nrd1, Nufip, obst-B, Odc1, Osbp, Osi15, pAbp, Pabp2, pan, Panx, par-1, Past1, pcs, Pdk, Pdp1, peb, Pen, Peritrophin-15a, Pgcl, PGRP-LB, Phs, phu, pico, Pka-C3, Pka-R2, Pkc98E, Polr2A, pon, Pp1-87B, pr, prage, PRAS40, prc, pros, Prosalpha3, Prosalpha4, Prx6b, Psc, puc, pum, px, pyx, Rab32, Rac2, Ras85D (PMID 35041872)
- Rbp1-like, rdgA, Reph, rha, rho, rin, Rm62, Rox8, RpL14, RpL18A, RpL23, RpL24-like, RpL37A, RpL39, RpL4, RpL41, RpLP2, Rpn1, Rpn5, RpS17, RpS20, RpS24, RpS27A, RSG7, Rtnl1, S6k, salr, SCaMC, scrib, scyl, Sec16, Sem1, Sfmbt, sgg, sgl, Sgs7, Sgs8, Sh, Sh3beta, shg, Shrm, Sik2, sima, Sirt1, sit, SK, skd, Slu7, SMC2, Smox, snoRNA:Psi18S-176, Snx17, Snx27, sog, SP1029, sphe, Spn43Ab, Spp, Spt5, sqd, Srpk79D, Srrm1, mt:srRNA, Ssrp, Stip1, sty, Su(dx), Su(var)2-HP2, Sxl, Taf3, Taldo, TfIIFalpha, Tis11, Tlk, Tm1, tn, tna, Tollo, tou, Tre1, tRNA:SeC-TCA-1-1, trv, Tsp42Ee, Tsp42Ep, Tsr1, tty, tub, TwdlH, TwdlO, Uba2, Ubc2, Ubqn, Ugt302K1, Ugt49B1, Usp2, Usp7, Vajk2, Vajk3, VhaAC39-1, Vps26, wts, XRCC1, Xrp1, yps, Zdhhc8, zip (PMID 35041872)
- Act5C, Cpr, Cyp18a1, DnaJ-1, Hsp22, Hsp83, Jheh1, Keap1, Mef2, Zw (PMID 36603486)
- dpp, for, InR, vg, wg (PMID 33025430)
- Mlh1, Yp1, Yp2, Yp3 (PMID 30877919)

Bisphenol A results in increased expression of mRNA:
- Actn3, Adgf-E, Alp11, alpha-Est6, Arp53D, asp, ATPsynGL, azot, betaTub85D, boil, boly, Bug22, CAH13, CAH14, CAH15, c-cup, Ccz1, Cht12, COX7AL, Cpr49Ac, Cpsf100, CR11023, Cyt-c1L, Dic2, Dnali1, Efhc1.1, eIF3d2, eIF3g2, eIF4E3, eIF4E5, eIF4E7, EMC3, fan, Fdx2, fzr2, fzy, gdrd, Gpo2, gudu, Hex-t1, Hex-t2, Hmt-1, hmw, Ho, Hsc70-2, I-3, IFT57, Jon99Ci, Jon99Fi, Jon99Fii, karr, Klp59D, knon, kra, LManVI, lncRNA:CR42657, lncRNA:CR43451, lncRNA:CR44397, lncRNA:CR44455, mAcon2, mag, mEFTs, Meltrin, Mics1, ms(3)76Cc, Mst77F, Mst77Y-7, Mst84Db, mthl4, ND-24L, ND-49L, neb, nerfin-1, ocn, ohgt, Pcyt2, Pglym87, Pgm2b, pont, PPP1R15, Prosalpha6T, ProtB, Ptp52F, Rcd2, RnpS1, RpL10Aa, RpL22-like, RpS10a, Rpt6R, Rsbp15, Rsph9, SAK, saturn, Scsalpha2, Sgs4, sinah, sip3, Skadu, SkpC, S-Lap1, S-Lap2, S-Lap4, Slc25A46b, Smg6, soti, Spag1, spd-2, sunz, Taf12L, t-cup, Tengl3, Tengl4, Theg, tHMG1, Tim17a2, Tim17b1, tomboy20, tomboy40, Trf4, TTLL6B, ttm3, Ubc10, Uch-L5R, Ufd1, Usp20-33, Vha36-2, Vha68-3, Vps13B, vrs, wa-cup, whip, ymp, ZC3H3 (PMID 35041872)
- br, Mdr49, MtnB (PMID 36603486)
- ERR (PMID 37269611)

Bisphenol A affects the expression of mRNA:
- dsx, fru (PMID 33025430)

Bisphenol A results in increased cleavage of protein:
- Decay (PMID 30877919)

Bisphenol A results in decreased expression of protein:
- grk (PMID 30877919)

Interactions in context:
- [Cadmium Chloride co-treated with methylmercuric chloride co-treated with Diethylhexyl Phthalate co-treated with bisphenol A co-treated with 4-nonylphenol co-treated with Benzo(a)pyrene co-treated with Glyphosate] results in decreased expression of ACT5C mRNA (PMID 36603486)
- [Cadmium Chloride co-treated with methylmercuric chloride co-treated with Diethylhexyl Phthalate co-treated with bisphenol A co-treated with 4-nonylphenol co-treated with Benzo(a)pyrene co-treated with Glyphosate] results in decreased expression of ALPHATUB84B mRNA (PMID 36603486)
- MLH1 protein affects the reaction [bisphenol A results in increased cleavage of CASP3 protein] (PMID 30877919)
- [Cadmium Chloride co-treated with methylmercuric chloride co-treated with Diethylhexyl Phthalate co-treated with bisphenol A co-treated with 4-nonylphenol co-treated with Benzo(a)pyrene co-treated with Glyphosate] results in decreased expression of CAT mRNA (PMID 36603486)
- [Cadmium Chloride co-treated with methylmercuric chloride co-treated with Diethylhexyl Phthalate co-treated with bisphenol A co-treated with 4-nonylphenol co-treated with Benzo(a)pyrene co-treated with Glyphosate] results in decreased expression of CNC mRNA (PMID 36603486)
- [Cadmium Chloride co-treated with methylmercuric chloride co-treated with Diethylhexyl Phthalate co-treated with bisphenol A co-treated with 4-nonylphenol co-treated with Benzo(a)pyrene co-treated with Glyphosate] results in decreased expression of CYP18A1 mRNA (PMID 36603486)
- [Cadmium Chloride co-treated with methylmercuric chloride co-treated with Diethylhexyl Phthalate co-treated with bisphenol A co-treated with 4-nonylphenol co-treated with Benzo(a)pyrene co-treated with Glyphosate] results in decreased expression of DNAJ-1 mRNA (PMID 36603486)
- [Cadmium Chloride co-treated with methylmercuric chloride co-treated with Diethylhexyl Phthalate co-treated with bisphenol A co-treated with 4-nonylphenol co-treated with Benzo(a)pyrene co-treated with Glyphosate] results in decreased expression of ECR mRNA (PMID 36603486)
- MLH1 protein affects the reaction [bisphenol A results in decreased expression of GRK protein] (PMID 30877919)
- [Cadmium Chloride co-treated with methylmercuric chloride co-treated with Diethylhexyl Phthalate co-treated with bisphenol A co-treated with 4-nonylphenol co-treated with Benzo(a)pyrene co-treated with Glyphosate] results in decreased expression of HSP23 mRNA (PMID 36603486)
- [Cadmium Chloride co-treated with methylmercuric chloride co-treated with Diethylhexyl Phthalate co-treated with bisphenol A co-treated with 4-nonylphenol co-treated with Benzo(a)pyrene co-treated with Glyphosate] results in decreased expression of HSP68 mRNA (PMID 36603486)
- [Cadmium Chloride co-treated with methylmercuric chloride co-treated with Diethylhexyl Phthalate co-treated with bisphenol A co-treated with 4-nonylphenol co-treated with Benzo(a)pyrene co-treated with Glyphosate] results in decreased expression of HSP83 mRNA (PMID 36603486)
- [Cadmium Chloride co-treated with methylmercuric chloride co-treated with Diethylhexyl Phthalate co-treated with bisphenol A co-treated with 4-nonylphenol co-treated with Benzo(a)pyrene co-treated with Glyphosate] results in decreased expression of IMD mRNA (PMID 36603486)
- [Cadmium Chloride co-treated with methylmercuric chloride co-treated with Diethylhexyl Phthalate co-treated with bisphenol A co-treated with 4-nonylphenol co-treated with Benzo(a)pyrene co-treated with Glyphosate] results in decreased expression of MEF2 mRNA (PMID 36603486)
- [Cadmium Chloride co-treated with methylmercuric chloride co-treated with Diethylhexyl Phthalate co-treated with bisphenol A co-treated with 4-nonylphenol co-treated with Benzo(a)pyrene co-treated with Glyphosate] results in decreased expression of MET mRNA (PMID 36603486)
- MLH1 protein affects the reaction [bisphenol A results in decreased expression of YP1 mRNA] (PMID 30877919)
- MLH1 protein affects the reaction [bisphenol A results in decreased expression of YP2 mRNA] (PMID 30877919)
- MLH1 protein affects the reaction [bisphenol A results in decreased expression of YP3 mRNA] (PMID 30877919)
- [Cadmium Chloride co-treated with methylmercuric chloride co-treated with Diethylhexyl Phthalate co-treated with bisphenol A co-treated with 4-nonylphenol co-treated with Benzo(a)pyrene co-treated with Glyphosate] results in increased expression of MTNA mRNA (PMID 36603486)
- [Cadmium Chloride co-treated with methylmercuric chloride co-treated with Diethylhexyl Phthalate co-treated with bisphenol A co-treated with 4-nonylphenol co-treated with Benzo(a)pyrene co-treated with Glyphosate] results in increased expression of MTNB mRNA (PMID 36603486)
- [Cadmium Chloride co-treated with methylmercuric chloride co-treated with Diethylhexyl Phthalate co-treated with bisphenol A co-treated with 4-nonylphenol co-treated with Benzo(a)pyrene co-treated with Glyphosate] results in decreased expression of P38A mRNA (PMID 36603486)
- [Cadmium Chloride co-treated with methylmercuric chloride co-treated with Diethylhexyl Phthalate co-treated with bisphenol A co-treated with 4-nonylphenol co-treated with Benzo(a)pyrene co-treated with Glyphosate] results in decreased expression of SIRT1 mRNA (PMID 36603486)
- [Cadmium Chloride co-treated with methylmercuric chloride co-treated with Diethylhexyl Phthalate co-treated with bisphenol A co-treated with 4-nonylphenol co-treated with Benzo(a)pyrene co-treated with Glyphosate] results in decreased expression of SOD1 mRNA (PMID 36603486)
- [Cadmium Chloride co-treated with methylmercuric chloride co-treated with Diethylhexyl Phthalate co-treated with bisphenol A co-treated with 4-nonylphenol co-treated with Benzo(a)pyrene co-treated with Glyphosate] results in decreased expression of TL mRNA (PMID 36603486)

Effects on cell and tissue processes:
- bisphenol A results in increased apoptotic process, in Ovary (PMID 30877919)
- bisphenol A results in decreased associative learning (PMID 35041872)
- [bisphenol A results in decreased associative learning] which results in decreased negative regulation of male mating behavior (PMID 35041872)
- [bisphenol A results in decreased associative learning] which results in decreased negative regulation of oviposition (PMID 35041872)
- bisphenol A results in decreased axon guidance, in Mushroom Bodies (PMID 33309840)
- FMR1 protein affects the reaction [bisphenol A results in decreased axon guidance], in Mushroom Bodies (PMID 33309840)
- bisphenol A results in increased cellular response to DNA damage stimulus, in Ovary (PMID 30877919)
- MLH1 protein affects the reaction [bisphenol A results in increased cellular response to DNA damage stimulus], in Ovary (PMID 30877919)
- bisphenol A affects copulation (PMID 33025430)
- bisphenol A results in decreased courtship behavior (PMID 33309840)
- FMR1 protein affects the reaction [bisphenol A results in decreased courtship behavior] (PMID 33309840)
- bisphenol A affects embryo development ending in birth or egg hatching, in Embryo, Nonmammalian (PMID 30877919)
- MLH1 protein affects the reaction [bisphenol A affects embryo development ending in birth or egg hatching], in Embryo, Nonmammalian (PMID 30877919)
- bisphenol A results in decreased female gonad development, in Ovary (PMID 30877919)
- MLH1 protein affects the reaction [bisphenol A results in decreased female gonad development], in Ovary (PMID 30877919)
- bisphenol A results in increased grooming behavior (PMID 33309840)
- FMR1 protein affects the reaction [bisphenol A results in increased grooming behavior] (PMID 33309840)
- bisphenol A results in decreased hatching, in Ovum (PMID 30877919)
- MLH1 protein affects the reaction [bisphenol A results in decreased hatching], in Ovum (PMID 30877919)
- bisphenol A affects larval development (PMID 36603486)
- [bisphenol A affects larval development] which affects pupation (PMID 36603486)
- bisphenol A results in decreased larval development (PMID 37269611)
- [Cadmium Chloride co-treated with methylmercuric chloride co-treated with Diethylhexyl Phthalate co-treated with bisphenol A co-treated with 4-nonylphenol co-treated with Benzo(a)pyrene co-treated with Glyphosate] affects larval development (PMID 36603486)
- [[Cadmium Chloride co-treated with methylmercuric chloride co-treated with Diethylhexyl Phthalate co-treated with bisphenol A co-treated with 4-nonylphenol co-treated with Benzo(a)pyrene co-treated with Glyphosate] affects larval development] which affects pupation (PMID 36603486)
- bisphenol A results in increased larval locomotory behavior (PMID 33309840)
- FMR1 protein affects the reaction [bisphenol A results in increased larval locomotory behavior] (PMID 33309840)
- bisphenol A results in increased locomotion involved in locomotory behavior (PMID 37269611)
- bisphenol A affects male courtship behavior, orientation prior to leg tapping and wing vibration (PMID 33025430)
- bisphenol A affects male courtship behavior, proboscis-mediated licking (PMID 33025430)
- bisphenol A affects male courtship behavior, tapping to detect pheromone (PMID 33025430)
- bisphenol A affects male courtship behavior, veined wing vibration (PMID 33025430)
- bisphenol A affects multicellular organismal reproductive process, in Embryo, Nonmammalian (PMID 30877919)
- MLH1 protein affects the reaction [bisphenol A affects multicellular organismal reproductive process], in Embryo, Nonmammalian (PMID 30877919)
- bisphenol A affects mushroom body development (PMID 37269611)
- bisphenol A results in decreased negative gravitaxis (PMID 37269611)
- bisphenol A results in decreased oocyte development, in Ovary (PMID 30877919)
- MLH1 protein affects the reaction [bisphenol A results in decreased oocyte development], in Ovary (PMID 30877919)
- bisphenol A results in increased positive regulation of collateral sprouting in absence of injury, in Neuromuscular Junction (PMID 35041872)
- bisphenol A results in increased protein oxidation, in Ovary (PMID 30877919)
- MLH1 protein affects the reaction [bisphenol A results in increased protein oxidation], in Ovary (PMID 30877919)
- bisphenol A affects pupation (PMID 37269611)
- bisphenol A results in decreased social behavior (PMID 37269611)
- bisphenol A results in decreased stem cell development, in Neurons (PMID 33309840)
- FMR1 protein affects the reaction [bisphenol A results in decreased stem cell development], in Neurons (PMID 33309840)
- bisphenol A results in decreased synaptonemal complex assembly, in Ovary (PMID 30877919)
- MLH1 protein affects the reaction [bisphenol A results in decreased synaptonemal complex assembly], in Ovary (PMID 30877919)
